Glycolysis in Streptomyces arenae

Class: Carbohydrate degradation

Sub-pathway: pyruvate from D-glyceraldehyde 3-phosphate
Step 1 of 5: Glyceraldehyde-3-phosphate dehydrogenase 1, gene gap1, UniProt P54226, EC 1.2.1.12
  D-glyceraldehyde 3-phosphate + phosphate + NAD(+) = (2R)-3-phospho-glyceroyl phosphate + NADH + H(+) [RHEA:10300] PMID:6822480
  Regulation: Resistant to pentalenolactone (PL).
  Location: Cytoplasm
  Evidence for the pathway: curator inference
Step 1 of 5: Glyceraldehyde-3-phosphate dehydrogenase 2, gene gap2, UniProt E3VWI2, EC 1.2.1.12
  D-glyceraldehyde 3-phosphate + phosphate + NAD(+) = (2R)-3-phospho-glyceroyl phosphate + NADH + H(+) [RHEA:10300] PMID:6822480
  Regulation: Inhibited by pentalenolactone (PL).
  Location: Cytoplasm
  Function: Catalyzes the oxidative phosphorylation of glyceraldehyde 3-phosphate (G3P) to 1,3-bisphosphoglycerate (BPG) using the cofactor NAD. The first reaction step involves the formation of a hemiacetal intermediate between G3P and a cysteine residue, and this hemiacetal intermediate is then oxidized to a thioester, with concomitant reduction of NAD to NADH. The reduced NADH is then exchanged with the second NAD, and the thioester is attacked by a nucleophilic inorganic phosphate to produce BPG.
  Evidence for the pathway: curator inference
